Possible Homo sapiens genes, matched automatically to the figure's text: NTRK1, TPM3, PIK3CA, PIK3CB, PIK3CD, PIK3CG, PIK3R3, PIK3R4, PIK3R5, PIK3R6, PIK3R1, PIK3R2, MAPK1, MAPK3, MAPK11, MAPK12, MAPK13, MAPK14, MAPK8, MAPK9, MAPK10, HSPG2, PLCE1, PLCZ1, PLCB1, PLCB2, PLCB3, PLCB4, PLCD1, PLCD3, PLCD4, PLCG1, PLCG2, NTRK2, NTRK3

Caption: Oncogenesis pathway of NTRK fusion protein. The tyrosine kinase domain of NTRK fuses with the 5′ region of a partner gene, producing a chimeric protein. This fusion protein leads to constitutive activation of downstream pathways, resulting in ligand independent pathway signaling and subsequently cause oncogenesis. NTRK inhibitors are able to treat NTRK fusion malignancy by blocking the tyrosine kinase, hampering the signal pathway in both wide type and fusion protein producing tumor cells.
Paper: The Challenge and Opportunity of NTRK Inhibitors in Non-Small Cell Lung Cancer. Haixia Qin, et al. Int J Mol Sci. 2022 Mar;23(6):2916. PMC8954929, F3
Pathway figure: Challenge and Opportunity of NTRK Inhibitors in Non-Small Cell Lung Cancer
